TRNA-queuosine biosynthesis in Bacillus subtilis (strain 168)

Class: tRNA modification

Member: S-adenosylmethionine:tRNA ribosyltransferase-isomerase, gene queA (BSU27720), UniProt O32054, EC 2.4.99.17
  7-aminomethyl-7-carbaguanosine(34) in tRNA + S-adenosyl-L-methionine = epoxyqueuosine(34) in tRNA + adenine + L-methionine + 2 H(+) [RHEA:32155]
  Location: Cytoplasm
  Function: Transfers and isomerizes the ribose moiety from AdoMet to the 7-aminomethyl group of 7-deazaguanine (preQ1-tRNA) to give epoxyqueuosine (oQ-tRNA).
  Evidence for the pathway: by sequence model
Member: NADPH-dependent 7-cyano-7-deazaguanine reductase, gene queF (BSU13750), UniProt O31678, EC 1.7.1.13
  7-aminomethyl-7-carbaguanine + 2 NADP(+) = 7-cyano-7-carbaguanine + 2 NADPH + 3 H(+) [RHEA:13409] PMID:17929836
  Regulation: Activity is strongly inhibited by Cu(2+) and Fe(3+).
  Location: Cytoplasm
Member: Epoxyqueuosine reductase, gene queG (BSU08910), UniProt P97030, EC 1.17.99.6
  epoxyqueuosine(34) in tRNA + AH2 = queuosine(34) in tRNA + A + H2O [RHEA:32159] PMID:21502530, PMID:26230193
  Cofactors: cob(II)alamin, [4Fe-4S] cluster
  Location: Cytoplasm
  Function: Catalyzes the conversion of epoxyqueuosine (oQ) to queuosine (Q), which is a hypermodified base found in the wobble positions of tRNA(Asp), tRNA(Asn), tRNA(His) and tRNA(Tyr).
  Evidence for the pathway: experimental (PMID:21502530)
Member: Queuine tRNA-ribosyltransferase, gene tgt (BSU27710), UniProt O32053, EC 2.4.2.29
  7-aminomethyl-7-carbaguanine + guanosine(34) in tRNA = 7-aminomethyl-7-carbaguanosine(34) in tRNA + guanine [RHEA:24104]
  Cofactors: Zn(2+)
  Evidence for the pathway: by sequence model
